ropivacaine
Type: synthetic organic, approved drug

Targets:
Nav1.5 [SCN5A] (channel blocker, pore blocker; pIC50 4.6; human; Blockade of inactivated channel; PMID 25692452)
Nav1.5 [SCN5A] (channel blocker, pore blocker; pIC50 3.5; human; Open-channel block; PMID 25692452)